Organism: Homo sapiens
Modification: phosphorylation

Substrates and sites (the sources may list a subunit or partner of the modifying enzyme):
1. RB1: Ser780 [HPRD, KEA, PhosphoSite, REACH; PMID 11254678, 16326706, 19651622, 9003781, 30300583]

Enzyme: CCND2
Protein name: G1/S-specific cyclin-D2